Transport reactions in Thermotoga maritima
Subsystem of Zhang2009 - Genome-scale metabolic network of Thermotoga maritima (BioModels MODEL1507180048), a genome-scale metabolic model of Thermotoga maritima. It holds 68 reactions and 118 genes.

1. acetate reversible transport via proton symport
   Acetate [cytoplasm] + H+ [cytoplasm] → Acetate [extracellular] + H+ [extracellular]

2. L-alanine transport via ABC system
   L-Alanine [extracellular] + ATP [cytoplasm] + H2O [cytoplasm] → ADP [cytoplasm] + L-Alanine [cytoplasm] + H+ [cytoplasm] + Phosphate [cytoplasm]
   Genes: TM_1139 and TM_1138 and TM_1136 and TM_1135 and TM_1137

3. L-arabinose transport via ABC system, EC 3.6.3.17
   L-Arabinose [extracellular] + ATP [cytoplasm] + H2O [cytoplasm] → ADP [cytoplasm] + L-Arabinose [cytoplasm] + H+ [cytoplasm] + Phosphate [cytoplasm]

4. H+-exporting ATPase, EC 3.6.3.6
   ATP [cytoplasm] + H2O [cytoplasm] + H+ [cytoplasm] → ADP [cytoplasm] + 2 H+ [extracellular] + Phosphate [cytoplasm]
   Genes: TM_1612 and TM_1616 and TM_1609 and TM_1610 and TM_1615 and TM_1614 and TM_1611 and TM_1613

5. ATP synthase (10 protons for three ATP)
   3 ADP [cytoplasm] + 10 H+ [extracellular] + 3 Phosphate [cytoplasm] → 3 ATP [cytoplasm] + 3 H2O [cytoplasm] + 7 H+ [cytoplasm]
   Genes: TM_1612 and TM_1616 and TM_1609 and TM_1610 and TM_1615 and TM_1614 and TM_1611 and TM_1613

6. ATP synthase (four protons for one ATP)
   ADP [cytoplasm] + 4 H+ [extracellular] + Phosphate [cytoplasm] → ATP [cytoplasm] + H2O [cytoplasm] + 3 H+ [cytoplasm]
   Genes: TM_1612 and TM_1616 and TM_1609 and TM_1610 and TM_1615 and TM_1614 and TM_1611 and TM_1613

7. oligo-cellulose (6) transport via ABC system
   ATP [cytoplasm] + cellulose (n=6 repeating units) [extracellular] + H2O [cytoplasm] → ADP [cytoplasm] + cellulose (n=6 repeating units) [cytoplasm] + H+ [cytoplasm] + Phosphate [cytoplasm]
   Genes: TM_1226 and TM_1222 and TM_1221 and TM_1220 and TM_1219

8. Cellobiose transport via ATP transporter
   ATP [cytoplasm] + cellobiose [extracellular] + H2O [cytoplasm] → ADP [cytoplasm] + cellobiose [cytoplasm] + H+ [cytoplasm] + Phosphate [cytoplasm]
   Genes: (TM_0031 and TM_0030 and TM_0029 and TM_0028 and TM_0027) or (TM_1226 and TM_1222 and TM_1221 and TM_1220 and TM_1219)

9. oligo-cellulose transport via ABC system
   ATP [cytoplasm] + cellulose (n=4 repeating units) [extracellular] + H2O [cytoplasm] → ADP [cytoplasm] + cellulose (n=4 repeating units) [cytoplasm] + H+ [cytoplasm] + Phosphate [cytoplasm]
   Genes: TM_1226 and TM_1222 and TM_1221 and TM_1220 and TM_1219

10. CO2 transporter via diffusion
   CO2 [extracellular] ⇌ CO2 [cytoplasm]
   Genes: S_0001

11. cytosine transport in via proton symport
   Cytosine [extracellular] + H+ [extracellular] → Cytosine [cytoplasm] + H+ [cytoplasm]

12. iron (III) transport via ABC system, EC 3.6.3.30
   ATP [cytoplasm] + Fe3+ [extracellular] + H2O [cytoplasm] → ADP [cytoplasm] + Fe3+ [cytoplasm] + H+ [cytoplasm] + Phosphate [cytoplasm]
   Genes: (TM_0191 and TM_0189 and TM_0190) or (TM_0078 and TM_0080 and TM_0079)

13. quinon:iron(III) oxidoreductase
   2 Fe3+ [extracellular] + Ubiquinol [cytoplasm] → 2 Fe2+ [extracellular] + 2 H+ [extracellular] + Ubiquinone [cytoplasm]

14. Fructose transport via ATP transporter
   ATP [cytoplasm] + D-Fructose [extracellular] + H2O [cytoplasm] → ADP [cytoplasm] + D-Fructose [cytoplasm] + H+ [cytoplasm] + Phosphate [cytoplasm]

15. galactomannan transport via ABC system
   ATP [cytoplasm] + galactomannan(n=4 repeat units mannose, alpha-1,4 man) [extracellular] + H2O [cytoplasm] → ADP [cytoplasm] + galactomannan(n=4 repeat units mannose, alpha-1,4 man) [cytoplasm] + H+ [cytoplasm] + Phosphate [cytoplasm]
   Genes: TM_1746 and TM_1747 and TM_1748 and TM_1749 and TM_1750

16. galactomannan transport via ABC system
   ATP [cytoplasm] + galactomannan(n=6 repeat units mannose, alpha-1,4 man) [extracellular] + H2O [cytoplasm] → ADP [cytoplasm] + galactomannan(n=6 repeat units mannose, alpha-1,4 man) [cytoplasm] + H+ [cytoplasm] + Phosphate [cytoplasm]
   Genes: TM_1746 and TM_1747 and TM_1748 and TM_1749 and TM_1750

17. D-galactose transport via ABC system, EC 3.6.3.17
   ATP [cytoplasm] + D-Galactose [extracellular] + H2O [cytoplasm] → ADP [cytoplasm] + D-Galactose [cytoplasm] + H+ [cytoplasm] + Phosphate [cytoplasm]
   Genes: TM_1204 and TM_1203 and TM_1202

18. glucomannan transport via ABC system
   ATP [cytoplasm] + glucomannan (n=4 repeat units, glc beta-1,4 man) [extracellular] + H2O [cytoplasm] → ADP [cytoplasm] + glucomannan (n=4 repeat units, glc beta-1,4 man) [cytoplasm] + H+ [cytoplasm] + Phosphate [cytoplasm]
   Genes: TM_1746 and TM_1747 and TM_1748 and TM_1749 and TM_1750

19. glucomannan transport via ABC system
   ATP [cytoplasm] + glucomannan (n=6 repeat units, glc beta-1,4 man) [extracellular] + H2O [cytoplasm] → ADP [cytoplasm] + glucomannan (n=6 repeat units, glc beta-1,4 man) [cytoplasm] + H+ [cytoplasm] + Phosphate [cytoplasm]
   Genes: TM_1746 and TM_1747 and TM_1748 and TM_1749 and TM_1750

20. D-glucose transport via ABC system, EC 3.6.3.17
   ATP [cytoplasm] + D-Glucose [extracellular] + H2O [cytoplasm] → ADP [cytoplasm] + D-Glucose [cytoplasm] + H+ [cytoplasm] + Phosphate [cytoplasm]
   Genes: TM_1204 and TM_1203 and TM_1202

21. glucan transport via ATP transporter
   ATP [cytoplasm] + beta-1,3/1,4-glucan (Barley, n=6, Glc beta1->3,4 Glc) [extracellular] + H2O [cytoplasm] → ADP [cytoplasm] + beta-1,3/1,4-glucan (Barley, n=6, Glc beta1->3,4 Glc) [cytoplasm] + H+ [cytoplasm] + Phosphate [cytoplasm]
   Genes: TM_0300 and TM_0301 and TM_0302 and TM_0303 and TM_0304

22. glucan transport via ATP transporter
   ATP [cytoplasm] + beta-1,3/1,4-glucan (Barley, n=4, Glc beta1->3,4 Glc) [extracellular] + H2O [cytoplasm] → ADP [cytoplasm] + beta-1,3/1,4-glucan (Barley, n=4, Glc beta1->3,4 Glc) [cytoplasm] + H+ [cytoplasm] + Phosphate [cytoplasm]
   Genes: TM_0300 and TM_0301 and TM_0302 and TM_0303 and TM_0304

23. sn-Glycerol 3-phosphate transport via ABC system, EC 3.6.3.20
   ATP [cytoplasm] + Glycerol 3-phosphate [extracellular] + H2O [cytoplasm] → ADP [cytoplasm] + Glycerol 3-phosphate [cytoplasm] + H+ [cytoplasm] + Phosphate [cytoplasm]
   Genes: TM_1121 and TM_1120 and TM_1122

24. glycerol transport via uniport (facilitated diffusion)
   Glycerol [extracellular] → Glycerol [cytoplasm]
   Genes: TM_1429

25. H2O transport via diffusion
   H2O [extracellular] ⇌ H2O [cytoplasm]
   Genes: S_0001

26. h2s transport (diffusion)
   Hydrogen sulfide [extracellular] ⇌ Hydrogen sulfide [cytoplasm]
   Genes: S_0001

27. hydrogen transport
   H2 [cytoplasm] ⇌ H2 [extracellular]

28. bicarbonate transport via ABC
   ATP [cytoplasm] + H2O [cytoplasm] + Bicarbonate [extracellular] → ADP [cytoplasm] + H+ [cytoplasm] + Bicarbonate [cytoplasm] + Phosphate [cytoplasm]
   Genes: TM_0202 and TM_0204 and TM_0203

29. L-isoleucine transport via ABC system
   ATP [cytoplasm] + H2O [cytoplasm] + L-Isoleucine [extracellular] → ADP [cytoplasm] + H+ [cytoplasm] + L-Isoleucine [cytoplasm] + Phosphate [cytoplasm]
   Genes: TM_1139 and TM_1138 and TM_1136 and TM_1135 and TM_1137

30. inositol transport in via ABC transport
   ATP [cytoplasm] + H2O [cytoplasm] + myo-Inositol [extracellular] → ADP [cytoplasm] + H+ [cytoplasm] + myo-Inositol [cytoplasm] + Phosphate [cytoplasm]
   Genes: TM_0418 and TM_0419 and TM_0420 and TM_0421

31. L-lactate transport in via proton symport
   H+ [extracellular] + L-Lactate [extracellular] → H+ [cytoplasm] + L-Lactate [cytoplasm]

32. lactose transport via ABC system (import)
   ATP [cytoplasm] + H2O [cytoplasm] + Lactose [extracellular] → ADP [cytoplasm] + H+ [cytoplasm] + Lactose [cytoplasm] + Phosphate [cytoplasm]
   Genes: TM_1194 and TM_1196 and TM_1197 and TM_1198 and TM_1199

33. L-leucine transport via ABC system
   ATP [cytoplasm] + H2O [cytoplasm] + L-Leucine [extracellular] → ADP [cytoplasm] + H+ [cytoplasm] + L-Leucine [cytoplasm] + Phosphate [cytoplasm]
   Genes: TM_1139 and TM_1138 and TM_1136 and TM_1135 and TM_1137

34. Laminoribiose transport via ABC-transporter
   ATP [cytoplasm] + H2O [cytoplasm] + Laminaribiose [extracellular] → ADP [cytoplasm] + H+ [cytoplasm] + Laminaribiose [cytoplasm] + Phosphate [cytoplasm]
   Genes: (TM_0031 and TM_0030 and TM_0029 and TM_0028 and TM_0027) or (TM_1204 and TM_1203 and TM_1202)

35. Maltotriose transport via ABC system, EC 3.6.3
   ATP [cytoplasm] + H2O [cytoplasm] + Maltotriose [extracellular] → ADP [cytoplasm] + H+ [cytoplasm] + Maltotriose [cytoplasm] + Phosphate [cytoplasm]
   Genes: (TM_1839 and TM_1837 and TM_1836) or (TM_1204 and TM_1203 and TM_1202)

36. maltotetraose transport via ABC system, EC 3.6.3
   ATP [cytoplasm] + H2O [cytoplasm] + Maltotetraose [extracellular] → ADP [cytoplasm] + H+ [cytoplasm] + Maltotetraose [cytoplasm] + Phosphate [cytoplasm]
   Genes: TM_1204 and TM_1203 and TM_1202

37. maltose transport via ABC system, EC 3.6.3.19
   ATP [cytoplasm] + H2O [cytoplasm] + Maltose [extracellular] → ADP [cytoplasm] + H+ [cytoplasm] + Maltose [cytoplasm] + Phosphate [cytoplasm]
   Genes: (TM_1204 and TM_1203 and TM_1202) or (TM_1839 and TM_1837 and TM_1836)

38. mannobiose transport via ABC transporter
   ATP [cytoplasm] + H2O [cytoplasm] + Mannobiose (beta-1,4) [extracellular] → ADP [cytoplasm] + H+ [cytoplasm] + Mannobiose (beta-1,4) [cytoplasm] + Phosphate [cytoplasm]
   Genes: (TM_1223 and TM_1222 and TM_1221 and TM_1220 and TM_1219) or (TM_1226 and TM_1222 and TM_1221 and TM_1220 and TM_1219)

39. mannotriose transport via ABC transporter
   ATP [cytoplasm] + H2O [cytoplasm] + mannotriose (beta-1,4) [extracellular] → ADP [cytoplasm] + H+ [cytoplasm] + mannotriose (beta-1,4) [cytoplasm] + Phosphate [cytoplasm]
   Genes: TM_1226 and TM_1222 and TM_1221 and TM_1220 and TM_1219

40. mannotetraose transport via ABC transporter
   ATP [cytoplasm] + H2O [cytoplasm] + mannotetraose [extracellular] → ADP [cytoplasm] + H+ [cytoplasm] + mannotetraose [cytoplasm] + Phosphate [cytoplasm]
   Genes: TM_1226 and TM_1222 and TM_1221 and TM_1220 and TM_1219

41. mannose transport via ABC transporter
   ATP [cytoplasm] + H2O [cytoplasm] + D-Mannose [extracellular] → ADP [cytoplasm] + H+ [cytoplasm] + D-Mannose [cytoplasm] + Phosphate [cytoplasm]

42. melibiose transport via ABC system (import)
   ATP [cytoplasm] + H2O [cytoplasm] + Melibiose [extracellular] → ADP [cytoplasm] + H+ [cytoplasm] + Melibiose [cytoplasm] + Phosphate [cytoplasm]
   Genes: TM_1204 and TM_1203 and TM_1202

43. magnesium transport in/out via permease (no H+)
   magnesium [cytoplasm] ⇌ magnesium [extracellular]
   Genes: TM_1161 or TM_0561

44. NADH dehydrogenase
   3 H+ [cytoplasm] + NADH [cytoplasm] + Ubiquinone [cytoplasm] → 2 H+ [extracellular] + NAD+ [cytoplasm] + Ubiquinol [cytoplasm]
   Genes: TM_1216 or TM_1215 or TM_0201 or TM_1213 or (TM_1105 or TM_1212) or TM_1214 or TM_1211 or (TM_0228 or TM_0010) or TM_0012

45. NADPH:flavin oxidoreductase
   FAD [cytoplasm] + 3 H+ [cytoplasm] + NADPH [cytoplasm] → FADH2 [cytoplasm] + 2 H+ [extracellular] + NADP+ [cytoplasm]
   Genes: TM_0428 and TM_0427

46. sodium transport (uniport)
   Sodium [extracellular] → Sodium [cytoplasm]
   Genes: TM_1088 and TM_1089

47. ammonia reversible transport
   Ammonium [extracellular] ⇌ Ammonium [cytoplasm]
   Genes: TM_0402

48. phosphate transport via ABC system, EC 3.6.3.27
   ATP [cytoplasm] + H2O [cytoplasm] + Phosphate [extracellular] → ADP [cytoplasm] + H+ [cytoplasm] + 2 Phosphate [cytoplasm]
   Genes: TM_1262 and TM_1261 and TM_1263 and TM_1264

49. phosphate transport in via proton symport
   H+ [extracellular] + Phosphate [extracellular] → H+ [cytoplasm] + Phosphate [cytoplasm]
   Genes: TM_0261 or TM_0917

50. inorganic diphosphatase (one proton translocation), EC 3.6.1.1
   H2O [cytoplasm] + Diphosphate [cytoplasm] → H+ [extracellular] + 2 Phosphate [cytoplasm]
   Genes: TM_0174

51. putrescine transport via ABC system, EC 3.6.3.31
   ATP [cytoplasm] + H2O [cytoplasm] + Putrescine [extracellular] → ADP [cytoplasm] + H+ [cytoplasm] + Phosphate [cytoplasm] + Putrescine [cytoplasm]
   Genes: TM_1376 and TM_1377 and TM_1378 and TM_1375

52. raffinose transport via ABC system (import)
   ATP [cytoplasm] + H2O [cytoplasm] + Raffinose [extracellular] → ADP [cytoplasm] + H+ [cytoplasm] + Phosphate [cytoplasm] + Raffinose [cytoplasm]
   Genes: TM_1204 and TM_1203 and TM_1202

53. D-ribose transport via ABC system, EC 3.6.3.17
   ATP [cytoplasm] + H2O [cytoplasm] + D-Ribose [extracellular] → ADP [cytoplasm] + H+ [cytoplasm] + Phosphate [cytoplasm] + D-Ribose [cytoplasm]
   Genes: TM_0956 and TM_0958 and TM_0955 and TM_0959

54. L-rhamnose transport (ATP-dependent)
   ATP [cytoplasm] + H2O [cytoplasm] + L-Rhamnose [extracellular] → ADP [cytoplasm] + H+ [cytoplasm] + Phosphate [cytoplasm] + L-Rhamnose [cytoplasm]
   Genes: TM_1067 and TM_1066 and TM_1065 and TM_1064 and TM_1063

55. spermidine transport via ABC system, EC 3.6.3.31
   ATP [cytoplasm] + H2O [cytoplasm] + Spermidine [extracellular] → ADP [cytoplasm] + H+ [cytoplasm] + Phosphate [cytoplasm] + Spermidine [cytoplasm]
   Genes: TM_1376 and TM_1377 and TM_1378 and TM_1375

56. sucrose transport in via ABC transport
   ATP [cytoplasm] + H2O [cytoplasm] + Sucrose [extracellular] → ADP [cytoplasm] + H+ [cytoplasm] + Phosphate [cytoplasm] + Sucrose [cytoplasm]

57. sulfur diffusion
   Sulfur [extracellular] ⇌ Sulfur [cytoplasm]
   Genes: S_0001

58. L-threonine transport via ABC system
   ATP [cytoplasm] + H2O [cytoplasm] + L-Threonine [extracellular] → ADP [cytoplasm] + H+ [cytoplasm] + Phosphate [cytoplasm] + L-Threonine [cytoplasm]
   Genes: TM_1139 and TM_1138 and TM_1136 and TM_1135 and TM_1137

59. trehalose  transport via ABC system
   ATP [cytoplasm] + H2O [cytoplasm] + Trehalose [extracellular] → ADP [cytoplasm] + H+ [cytoplasm] + Phosphate [cytoplasm] + Trehalose [cytoplasm]
   Genes: TM_1839 and TM_1837 and TM_1836

60. uracil transport via facilated diffusion
   Uracil [extracellular] ⇌ Uracil [cytoplasm]
   Genes: TM_0819

61. L-valine transport via ABC system
   ATP [cytoplasm] + H2O [cytoplasm] + L-Valine [extracellular] → ADP [cytoplasm] + H+ [cytoplasm] + Phosphate [cytoplasm] + L-Valine [cytoplasm]
   Genes: TM_1139 and TM_1138 and TM_1136 and TM_1135 and TM_1137

62. xanthine transport in via proton symport
   H+ [extracellular] + Xanthine [extracellular] → H+ [cytoplasm] + Xanthine [cytoplasm]

63. Xanthosine transport via proton symport
   H+ [extracellular] + Xanthosine [extracellular] ⇌ H+ [cytoplasm] + Xanthosine [cytoplasm]

64. Xylotriose ABC transport
   ATP [cytoplasm] + H2O [cytoplasm] + xylotriose [extracellular] → ADP [cytoplasm] + H+ [cytoplasm] + Phosphate [cytoplasm] + xylotriose [cytoplasm]
   Genes: TM_0071 and TM_0072 and TM_0073 and TM_0074 and TM_0075

65. oligo-xylan ABC transport
   ATP [cytoplasm] + H2O [cytoplasm] + Xylan (4 backbone units, 1 glcur side chain) [extracellular] → ADP [cytoplasm] + H+ [cytoplasm] + Phosphate [cytoplasm] + Xylan (4 backbone units, 1 glcur side chain) [cytoplasm]
   Genes: (TM_0071 and TM_0072 and TM_0073 and TM_0074 and TM_0075) or (TM_0060 and TM_0056 and TM_0057 and TM_0058 and TM_0059)

66. Xylobiose ABC transport
   ATP [cytoplasm] + H2O [cytoplasm] + Xylobiose [extracellular] → ADP [cytoplasm] + H+ [cytoplasm] + Phosphate [cytoplasm] + Xylobiose [cytoplasm]
   Genes: TM_0071 and TM_0072 and TM_0073 and TM_0074 and TM_0075

67. D-xylose transport via ABC system
   ATP [cytoplasm] + H2O [cytoplasm] + D-Xylose [extracellular] → ADP [cytoplasm] + H+ [cytoplasm] + Phosphate [cytoplasm] + D-Xylose [cytoplasm]
   Genes: (TM_0112 and TM_0114 and TM_0115) or (TM_0071 and TM_0072 and TM_0073 and TM_0074 and TM_0075) or (TM_0060 and TM_0056 and TM_0057 and TM_0058 and TM_0059)

68. zinc transport via ABC system, EC 3.6.3.5
   ATP [cytoplasm] + H2O [cytoplasm] + Zinc [extracellular] → ADP [cytoplasm] + H+ [cytoplasm] + Phosphate [cytoplasm] + Zinc [cytoplasm]
   Genes: TM_0123 and TM_0125 and TM_0124

Genes: TM_1139, TM_1138, TM_1136, TM_1135, TM_1137, TM_1612, TM_1616, TM_1609, TM_1610, TM_1615, TM_1614, TM_1611, TM_1613, TM_1226, TM_1222, TM_1221, TM_1220, TM_1219, TM_0031, TM_0030, TM_0029, TM_0028, TM_0027, S_0001, TM_0191, TM_0189, TM_0190, TM_0078, TM_0080, TM_0079, TM_1746, TM_1747, TM_1748, TM_1749, TM_1750, TM_1204, TM_1203, TM_1202, TM_0300, TM_0301, TM_0302, TM_0303, TM_0304, TM_1121, TM_1120, TM_1122, TM_1429, TM_0202, TM_0204, TM_0203, TM_0418, TM_0419, TM_0420, TM_0421, TM_1194, TM_1196, TM_1197, TM_1198, TM_1199, TM_1839, TM_1837, TM_1836, TM_1223, TM_1161, TM_0561, TM_1216, TM_1215, TM_0201, TM_1213, TM_1105, TM_1212, TM_1214, TM_1211, TM_0228, TM_0010, TM_0012, TM_0428, TM_0427, TM_1088, TM_1089, TM_0402, TM_1262, TM_1261, TM_1263, TM_1264, TM_0261, TM_0917, TM_0174, TM_1376, TM_1377, TM_1378, TM_1375, TM_0956, TM_0958, TM_0955, TM_0959, TM_1067, TM_1066, TM_1065, TM_1064, TM_1063, TM_0819, TM_0071, TM_0072, TM_0073, TM_0074, TM_0075, TM_0060, TM_0056, TM_0057, TM_0058, TM_0059, TM_0112, TM_0114, TM_0115, TM_0123, TM_0125, TM_0124